Reaction: ATP + Coenzyme A + Linoleate <-> Diphosphate + AMP + Linoleoyl-CoA (SABIO-RK)

Rattus norvegicus: long-chain-fatty-acid---CoA ligase (EC 6.2.1.3), Acsl4 (O35547). Source: Long-chain acyl-CoA synthetase isoforms differ in preferences for eicosanoid species and long-chain fatty acids (PMID 28209804).
  - Coenzyme A + ATP + Linoleate => AMP + Diphosphate + Linoleoyl-CoA; cofactor Mg2+; rate law Michaelis-Menten; recombinant; 37 °C; Km(Linoleate) 4e-06 ± 6e-07 M, concentration(Mg2+) 0.015 M, concentration(Coenzyme A) 0.0006 M, concentration(Linoleate) 2.5e-06 to 0.0001 M, Vmax 0.02052 ± 0.0007333 mol s^-1 g^-1, concentration(ATP) 0.01 M
  - Coenzyme A + ATP + Linoleate => Linoleoyl-CoA + Diphosphate + AMP; cofactor Mg2+; rate law Michaelis-Menten; recombinant; 37 °C; concentration(Mg2+) 0.015 M, Km(Linoleate) 1.33e-05 ± 1.4e-06 M, concentration(ATP) 0.01 M, Vmax 0.01685 ± 0.0005 mol s^-1 g^-1, concentration(Coenzyme A) 0.0006 M, concentration(Linoleate) 2.5e-06 to 0.0001 M
Rattus norvegicus: long-chain-fatty-acid---CoA ligase (EC 6.2.1.3), Acsl5 (O88813). Source: Long-chain acyl-CoA synthetase isoforms differ in preferences for eicosanoid species and long-chain fatty acids (PMID 28209804).
  - Coenzyme A + ATP + Linoleate => AMP + Linoleoyl-CoA + Diphosphate; cofactor Mg2+; rate law Michaelis-Menten; recombinant; 37 °C; concentration(Linoleate) 2.5e-06 to 0.0001 M, Vmax 0.02252 ± 0.0005833 mol s^-1 g^-1, concentration(Mg2+) 0.015 M, concentration(ATP) 0.01 M, concentration(Coenzyme A) 0.0006 M, Km(Linoleate) 5.8e-06 ± 6e-07 M
Rattus norvegicus: long-chain-fatty-acid---CoA ligase (EC 6.2.1.3), Acsl1 (P18163). Source: Long-chain acyl-CoA synthetase isoforms differ in preferences for eicosanoid species and long-chain fatty acids (PMID 28209804).
  - Coenzyme A + Linoleate + ATP => AMP + Linoleoyl-CoA + Diphosphate; cofactor Mg2+; rate law Michaelis-Menten; recombinant; 37 °C; Km(Linoleate) 5e-06 ± 4e-07 M, Vmax 0.02725 ± 0.00055 mol s^-1 g^-1, concentration(Linoleate) 2.5e-06 to 0.0001 M, concentration(Mg2+) 0.015 M, concentration(ATP) 0.01 M, concentration(Coenzyme A) 0.0006 M
  - ATP + Linoleate + Coenzyme A => Linoleoyl-CoA + Diphosphate + AMP; cofactor Mg2+; rate law Michaelis-Menten; recombinant; 37 °C; concentration(Coenzyme A) 0.0006 M, concentration(Linoleate) 2.5e-06 to 0.0001 M, concentration(ATP) 0.01 M, concentration(Mg2+) 0.015 M, Km(Linoleate) 7e-06 ± 8e-07 M, Vmax 0.04208 ± 0.00125 mol s^-1 g^-1
Rattus norvegicus: long-chain-fatty-acid---CoA ligase (EC 6.2.1.3), Acsl6 (P33124). Source: Long-chain acyl-CoA synthetase isoforms differ in preferences for eicosanoid species and long-chain fatty acids (PMID 28209804).
  - Linoleate + Coenzyme A + ATP => Linoleoyl-CoA + Diphosphate + AMP; cofactor Mg2+; rate law Michaelis-Menten; recombinant; 37 °C; concentration(ATP) 0.01 M, Vmax 0.02938 ± 0.0009167 mol s^-1 g^-1, concentration(Coenzyme A) 0.0006 M, concentration(Mg2+) 0.015 M, Km(Linoleate) 6e-06 ± 8e-07 M, concentration(Linoleate) 2.5e-06 to 0.0001 M
Rattus norvegicus: long-chain-fatty-acid---CoA ligase (EC 6.2.1.3), Acsl3 (Q63151). Source: Long-chain acyl-CoA synthetase isoforms differ in preferences for eicosanoid species and long-chain fatty acids (PMID 28209804).
  - ATP + Coenzyme A + Linoleate => Diphosphate + AMP + Linoleoyl-CoA; cofactor Mg2+; rate law Michaelis-Menten; recombinant; 37 °C; concentration(Linoleate) 2.5e-06 to 0.0001 M, Vmax 0.02323 ± 0.0005167 mol s^-1 g^-1, Km(Linoleate) 7.3e-06 ± 6e-07 M, concentration(Mg2+) 0.015 M, concentration(ATP) 0.01 M, concentration(Coenzyme A) 0.0006 M